Participants:
- 1,2-diacyl-glycero-3-phosphocholine [phosphatidylcholine]: CHEBI:64482; formula C10H18NO8PR2, charge 0; SMILES *C(=O)OCC(COP(=O)([O-])OCC[N+](C)(C)C)OC(*)=O
- an N-acylsphing-4-enine [N-acylsphingosine]: CHEBI:52639; formula C19H36NO3R, charge 0; SMILES [1*]C(=O)N[C@@H](CO)[C@H](O)/C=C/CCCCCCCCCCCCC
- a sphingomyelin [sphingomyelin d18:1]: CHEBI:17636; formula C24H48N2O6PR, charge 0; SMILES *C(=O)N[C@@H](COP(=O)([O-])OCC[N+](C)(C)C)[C@H](O)/C=C/CCCCCCCCCCCCC
- a 1,2-diacylglycerol [1,2-diglyceride]: CHEBI:49172; formula C5H6O5R2, charge 0; SMILES [1*]C(=O)OCC(CO)OC([2*])=O
Reaction SMILES (left to right): *C(=O)OCC(COP(=O)([O-])OCC[N+](C)(C)C)OC(*)=O.[1*]C(=O)N[C@@H](CO)[C@H](O)/C=C/CCCCCCCCCCCCC>>*C(=O)N[C@@H](COP(=O)([O-])OCC[N+](C)(C)C)[C@H](O)/C=C/CCCCCCCCCCCCC.[1*]C(=O)OCC(CO)OC([2*])=O
Status: approved, chemically balanced.

Enzymes curated in Swiss-Prot (9 proteins, 6 organisms):
- Homo sapiens (Human): SGMS1, Phosphatidylcholine:ceramide cholinephosphotransferase 1 (Q86VZ5; physiological direction left-to-right; experimental; PMID:37715942); SGMS2, Phosphatidylcholine:ceramide cholinephosphotransferase 2 (Q8NHU3; physiological direction left-to-right; experimental; PMID:39510177)
- Gallus gallus (Chicken): SGMS1, Phosphatidylcholine:ceramide cholinephosphotransferase 1 (Q7T3T4; physiological direction left-to-right; by similarity)
- Macaca fascicularis (Crab-eating macaque) (Cynomolgus monkey): SGMS2, Phosphatidylcholine:ceramide cholinephosphotransferase 2 (Q4R763; physiological direction left-to-right; by similarity)
- Mus musculus (Mouse): Sgms1, Phosphatidylcholine:ceramide cholinephosphotransferase 1 (Q8VCQ6; physiological direction left-to-right; by similarity); Sgms2, Phosphatidylcholine:ceramide cholinephosphotransferase 2 (Q9D4B1; physiological direction left-to-right; by similarity)
- Rattus norvegicus (Rat): Sgms2, Phosphatidylcholine:ceramide cholinephosphotransferase 2 (Q4JM44; physiological direction left-to-right; by similarity); Sgms1, Phosphatidylcholine:ceramide cholinephosphotransferase 1 (Q7TSX5; physiological direction left-to-right; by similarity)
- Sus scrofa (Pig): SGMS1, Phosphatidylcholine:ceramide cholinephosphotransferase 1 (A0AAS4; physiological direction left-to-right; by similarity)

Literature: PMID:19454763, PMID:14685263

These participants make up RHEA:41460: 1,2-diacyl-glycero-3-phosphocholine + an N-acylsphing-4-enine = a sphingomyelin + a 1,2-diacylglycerol
General form of 1 reaction(s):
- an N-acylsphing-4-enine + a 1,2-diacyl-sn-glycero-3-phosphocholine = a sphingomyelin + a 1,2-diacyl-sn-glycerol (RHEA:18765)
